Acetyl-CoA Biosynthesis (MetaCyc pathway class)

ModelSEED biochemistry holds 5 reactions in this class.

Broader classes: Generation of Precursor Metabolite and Energy

Pathways whose reactions all fall in this class (4):
- acetyl-CoA biosynthesis II (NADP-dependent pyruvate dehydrogenase) (1 reactions)
- acetyl-CoA biosynthesis III (from citrate) (1 reactions)
- pyruvate decarboxylation to acetyl CoA (3 reactions)
- superpathway of acetyl-CoA biosynthesis (4 reactions)